A compound

Properties:
  Formula: C40H54
  Exact mass: 534.4226
  Mol weight: 534.85

Reactions:
  Lycopene + Reduced acceptor + Oxygen <=> this compound + Acceptor + H2O (R07518, EC 1.3.99.30)
  15-cis-Phytoene + 5 Acceptor <=> this compound + 5 Reduced acceptor (R09703, EC 1.3.99.30)
  this compound <=> Torulene (R10508, EC 5.5.1.19)

Pathways:
  Carotenoid biosynthesis (map00906)
  Metabolic pathways (map01100)
  Biosynthesis of secondary metabolites (map01110)

Modules:
  Neurosporaxanthin biosynthesis, fungi, lycopene => neurosporaxanthin (M01042)

Classification:
  Lipids > PR  Prenol lipids > PR01 Isoprenoids > PR0107 C40 isoprenoids (tetraterpenes)

This compound is 3,4-Dehydrolycopene.
KEGG compound C15867
Also called: all-trans-3,4-Didehydrolycopene

Cross-references:
  PubChem: 47205187
  ChEBI: 62474
  LIPIDMAPS: LMPR01070087
  KNApSAcK: C00022822
  NIKKAJI: J1.332.395J
